Neuropeptide GE
KEGG compound C16031

## Properties
- Sequence: Gly Ser Val Asp Phe Pro Ala Glu Asn Gly Val Gln Asn Thr Glu Ser Thr Gln Glu
- Type: Peptide
- Organism: Homo sapiens

## Classification
- Bioactive peptides > Neuropeptides > Feeding-related peptide

## Cross-references
- PubChem: 47205341
- ChEBI: 80255
- NIKKAJI: J2.803.324I
